# ginkgolide A
Type: natural product

Targets:
Glycine Receptor (All subtypes) (subunit-specific, inhibition; α2β > α1β; PMID 16805834)
PAF receptor [Ptafr] (antagonist; pKi 5.8; mouse; PMID 12190325)